Polypeptide chain elongation in Caldicellulosiruptor bescii (strain ATCC BAA-1888 / DSM 6725 / KCTC 15123 / Z-1320) (Anaerocellum thermophilum)

Class: Protein biosynthesis

Member: Elongation factor P, gene efp (Athe_2128), UniProt B9MLY0
  Location: Cytoplasm
  Function: Involved in peptide bond synthesis. Stimulates efficient translation and peptide-bond synthesis on native or reconstituted 70S ribosomes in vitro. Probably functions indirectly by altering the affinity of the ribosome for aminoacyl-tRNA, thus increasing their reactivity as acceptors for peptidyl transferase.
  Evidence for the pathway: by sequence model
